Organism: Mus musculus
Source: PhosphoSitePlus regulatory sites

Modified sites with a known effect (1):
- T564 phosphorylation: AGRDKYKtLRQIRQG | domain ERM_C | function: molecular association, regulation; intracellular localization | process: cell motility, altered; cytoskeletal reorganization | protein binding: Radixin (induced) | note: iincreased filopodia with phosphorylated ERM proteins; membrane protrusion | PMID 19890007; 19913059; 24250818; 9456324

Protein: Rdx (radixin)
Protein type: Cytoskeletal; Motility/polarity/chemotaxis
UniProt: P26043
